Kinetic measurements of one enzymatic reaction
Arabidopsis thaliana: acetylglutamate kinase (EC 2.7.2.8), NAGK (Q9SCL7). Source: The PII signal transduction protein of Arabidopsis thaliana forms an arginine-regulated complex with plastid N-acetyl glutamate kinase (PMID 16377628).
  forward direction; rate law Michaelis-Menten; recombinant; pH 7.5, 37 °C; concentration(ATP) 0.01 M, concentration(N-Acetyl-L-glutamate) 0 to 0.04 M, Vmax 0.1767 ± 0.005 mol s^-1 g^-1, Km(N-Acetyl-L-glutamate) 0.00708 ± 0.00049 M, kcat/Km(N-Acetyl-L-glutamate) 872 M^-1 s^-1
  forward direction; rate law Michaelis-Menten; recombinant; pH 7.5, 37 °C; concentration(N-Acetyl-L-glutamate) 0.04 M, Km(ATP) 0.00174 ± 0.00021 M, Vmax 0.1665 ± 0.004833 mol s^-1 g^-1, kcat/Km(ATP) 3350 M^-1 s^-1
  forward direction; inhibited by Arginine
  forward direction; activated by 2-Oxoglutarate; inhibited by Arginine
  forward direction; inhibited by Arginine; rate law Feed-back inhibition; recombinant; pH 7.5, 37 °C; concentration(ATP) 0.01 M, concentration(N-Acetyl-L-glutamate) 0.04 M, concentration(Arginine) 0.00032 M, Hill coefficient(N-Acetyl-L-glutamate) 2.3
Arabidopsis thaliana: acetylglutamate kinase (EC 2.7.2.8), NAGK (Q9SCL7), GLB1 (Q9ZST4), NAGK (Q9SCL7). Source: The PII signal transduction protein of Arabidopsis thaliana forms an arginine-regulated complex with plastid N-acetyl glutamate kinase (PMID 16377628).
  forward direction; rate law Michaelis-Menten; recombinant; pH 7.5, 37 °C; kcat/Km(N-Acetyl-L-glutamate) 1020 M^-1 s^-1, concentration(ATP) 0.01 M, Km(N-Acetyl-L-glutamate) 0.00755 ± 0.00056 M, concentration(N-Acetyl-L-glutamate) 0 to 0.04 M, Vmax 0.22 ± 0.003333 mol s^-1 g^-1
  forward direction; rate law Michaelis-Menten; recombinant; pH 7.5, 37 °C; kcat/Km(ATP) 3320 M^-1 s^-1, Vmax 0.1933 ± 0.004167 mol s^-1 g^-1, concentration(N-Acetyl-L-glutamate) 0.04 M, Km(ATP) 0.00203 ± 0.00015 M
  forward direction; activated by 2-Oxoglutarate; rate law Michaelis-Menten; recombinant; pH 7.5, 37 °C; concentration(2-Oxoglutarate) 0.001 M, concentration(ATP) 0.01 M, Km(N-Acetyl-L-glutamate) 0.00985 ± 0.00041 M, Vmax 0.3367 ± 0.005 mol s^-1 g^-1, kcat/Km(N-Acetyl-L-glutamate) 1200 M^-1 s^-1
  forward direction; activated by 2-Oxoglutarate; rate law Michaelis-Menten; recombinant; pH 7.5, 37 °C; concentration(2-Oxoglutarate) 0.001 M, Km(ATP) 0.00247 ± 0.00016 M, Vmax 0.2117 ± 0.005 mol s^-1 g^-1, concentration(N-Acetyl-L-glutamate) 0.04 M
  forward direction; inhibited by Arginine
Escherichia coli: acetylglutamate kinase (EC 2.7.2.8), argB (P0A6C8). Source: Site-directed mutagenesis of Escherichia coli acetylglutamate kinase and aspartokinase III probes the catalytic and substrate-binding mechanisms of these amino acid kinase family enzymes and allows three-dimensional modelling of aspartokinase (PMID 14623187).
  forward direction; rate law Michaelis-Menten; recombinant; pH 7, 25 °C; Vmax 0.00105 katal g^-1, Km(N-Acetyl-L-glutamate) 0.0002 M, concentration(N-Acetyl-L-glutamate) 0 to 0.1 M, concentration(ATP) 0.01 M
  forward direction
  forward direction; rate law Substrate inhibition; recombinant; pH 7, 25 °C; concentration(ATP) 0 to 0.02 M, concentration(N-Acetyl-L-glutamate) 0.1 M, Ki(ATP) 0.0304 M, Km(ATP) 0.00029 M, Vmax 0.001463 katal g^-1
  forward direction; rate law Substrate inhibition; recombinant; pH 7, 25 °C; concentration(N-Acetyl-L-glutamate) 0.01 M, Km(ATP) 0.00031 M, concentration(ATP) 0 to 0.01 M, Ki(ATP) 0.122 M, Vmax 0.001247 katal g^-1
Escherichia coli: acetylglutamate kinase (EC 2.7.2.8), argB (P0A6C8). Source: Continuous spectrophotometric assays for three regulatory enzymes of the arginine biosynthetic pathway (PMID 17651682).
  forward direction; rate law Michaelis-Menten; recombinant; pH 7, 30 °C; concentration(ATP) 0.01 M, concentration(N-Acetyl-L-glutamate) 0.0001 to 0.01 M, Km(N-Acetyl-L-glutamate) 0.00046 ± 4e-05 M
  forward direction; rate law Michaelis-Menten; recombinant; pH 7, 30 °C; concentration(N-Acetyl-L-glutamate) 0.01 M, concentration(ATP) 5e-05 to 0.01 M, Km(ATP) 0.00036 ± 2e-05 M
Pisum sativum: acetylglutamate kinase (EC 2.7.2.8). Source: Purification and characterization of N-acetylglutamate 5-phosphotransferase from pea (Pisum sativum) cotyledons (PMID 6272749).
  forward direction; tissue cotyledon; rate law Random Bi Bi; pH 7.5, 30 °C; concentration(unknown compound) 0.06 to 0.46 mg/ml, concentration(ATP) 0.001 to 0.01 M, Km(N-Acetyl-L-glutamate) 0.0062 M, Km(N-Acetyl-L-glutamate) 0.0019 M, concentration(N-Acetyl-L-glutamate) 2.5e-05 to 0.1 M
  forward direction; tissue cotyledon; rate law Random Bi Bi; pH 7.5, 30 °C; concentration(N-Acetyl-L-glutamate) 0.003 to 0.1 M, Km(ATP) 0.0017 M, concentration(unknown compound) 0.06 to 0.46 mg/ml, concentration(ATP) 0.0001 to 0.001 M

Reaction: ATP + N-Acetyl-L-glutamate <-> ADP + N-Acetyl-L-glutamyl 5-phosphate (SABIO-RK)
Pathways: 2-Oxocarboxylic acid metabolism; Arginine and proline metabolism; Arginine biosynthesis; Biosynthesis of amino acids; Biosynthesis of secondary metabolites; Metabolic pathways
KEGG Reaction: R02649
MetaNetX Reaction: MNXR95256
Rhea Reaction: 14629
MetaCyc Reaction: ACETYLGLUTKIN-RXN